Tmem114 (MGI:MGI:1921970)
Organism: Mus musculus
Type: Gene Ontology causal activity model

Annotated activities:
- Tmem114 has no recorded biological process [GO_REF:0000015]
- Tmem114 has no recorded molecular function [GO_REF:0000015]
Other statements:
- Tmem114 (located in apical plasma membrane) [PMID 21276448]
- Tmem114 (located in apicolateral plasma membrane) [PMID 21689651]